DNAH7: pathway-derived functional interactions
Reactome functional interaction network. Organism: Homo sapiens.

DNAH7 is functionally linked, without direction, to [same complex] DCTN1, HAP1, HTT, TUBB, TUBB1, TUBB2A, TUBB2B, TUBB3, TUBB4A, TUBB4B, TUBB6, TUBB8.